diethylcholine
Cavia porcellus, Comparative Toxicogenomics Database, MeSH C011444

Effects on cell and tissue processes:
- diethylcholine inhibits the reaction [Soman affects muscle contraction], in Diaphragm (PMID 31830555)
